Urate degradation in Arthrobacter globiformis

Class: Purine metabolism

Sub-pathway: (S)-allantoin from urate
Step 1 of 3: Uricase, gene uox, UniProt D0VWQ1, EC 1.7.3.3
  urate + O2 + H2O = 5-hydroxyisourate + H2O2 [RHEA:21368]
  Function: Catalyzes the oxidation of uric acid to 5-hydroxyisourate, which is further processed to form (S)-allantoin.
  Evidence for the pathway: curator inference
